MNXR205498: reaction in the MetaNetX namespace

Reaction: 3-oxo-(13Z)-eicosenoyl-CoA + CoA = acetyl-CoA + (11E)-octadecenoyl-CoA
Mass and charge balanced.

The same reaction in each source database:
- VMH HMR_3243: Coenzyme A + 3-Oxo-13-Cis-Eicosenoyl Coenzyme A => Acetyl-CoA + vaccenyl coenzyme A
- VMH HMR_3359: Coenzyme A + 3-Oxo-13-Cis-Eicosenoyl Coenzyme A => Acetyl-CoA + vaccenyl coenzyme A
